Ortholog: ragulator complex protein LAMTOR5
KEGG ortholog K16344
Symbol: LAMTOR5, HBXIP

## Pathways
* Lysosome (map04142)
* mTOR signaling pathway (map04150)

## Genes in model organisms
* Homo sapiens (human): LAMTOR5
* Mus musculus (house mouse): Lamtor5
* Drosophila melanogaster (fruit fly): Lamtor5
* Caenorhabditis elegans (nematode): lmtr-5
* Rattus norvegicus (rat): Lamtor5
* Danio rerio (zebrafish): lamtor5

## Cross-references
* GO: 0005085

## References
* Melegari M et al. Cloning and characterization of a novel hepatitis B virus x binding protein that inhibits viral replication. J Virol 72:1737-43 (1998) PMID:9499022
